Curated chemical-gene interactions, Comparative Toxicogenomics Database
Organism: Rattus norvegicus

The compound results in increased expression of mRNA:
- Ahrr, Cyp1a1, Cyp1b1, Nqo1, Ugt1a1 (PMID 28424418)

The compound results in increased expression of protein:
- Nos2 (PMID 15331199)

Interactions in context:
- [the compound co-treated with Oxygen deficiency] results in decreased expression of CAV1 mRNA (PMID 24835767)
- [the compound co-treated with Oxygen deficiency] results in decreased expression of CAV1 protein (PMID 16698853, 24835767)
- Simvastatin inhibits the reaction [[the compound co-treated with Oxygen deficiency] results in decreased expression of CAV1 protein] (PMID 16698853)
- [the compound co-treated with Oxygen deficiency] results in decreased expression of CAV2 protein (PMID 16698853)
- Simvastatin inhibits the reaction [[the compound co-treated with Oxygen deficiency] results in decreased expression of CAV2 protein] (PMID 16698853)
- [the compound co-treated with Sodium Glutamate] results in increased expression of KDR protein (PMID 36732937)
- [the compound co-treated with Oxygen deficiency] results in decreased expression of NCF1 mRNA (PMID 24947524)
- [the compound co-treated with Oxygen deficiency] results in decreased expression of NCF2 mRNA (PMID 24947524)
- [the compound co-treated with Oxygen deficiency] results in increased expression of NOX4 mRNA (PMID 24947524)
- [the compound co-treated with Oxygen deficiency] results in decreased expression of NOXA1 mRNA (PMID 24947524)
- [the compound co-treated with Oxygen deficiency] results in decreased expression of NOXO1 mRNA (PMID 24947524)
- the compound inhibits the reaction [Sodium Glutamate results in increased expression of PIK3CA protein] (PMID 36732937)
- [the compound co-treated with Sodium Glutamate] results in increased expression of VEGFA protein (PMID 36732937)

Effects on cell and tissue processes:
- [Oxygen deficiency co-treated with the compound co-treated with BRD4 mutant form] results in increased apoptotic process, in Lung (PMID 26224795)
- [Oxygen deficiency co-treated with the compound co-treated with (+)-JQ1 compound] results in increased apoptotic process, in Lung (PMID 26224795)
- [the compound co-treated with Sodium Glutamate] results in increased apoptotic process, in Hippocampus (PMID 36732937)
- the compound promotes the reaction [Sodium Glutamate results in increased apoptotic process], in Cerebral Cortex (PMID 36732937)
- the compound results in increased apoptotic process, in Lung, Stromal Cells (PMID 17993583)
- BRD4 mutant form inhibits the reaction [[Oxygen deficiency co-treated with the compound] results in increased cell population proliferation], in Lung (PMID 26224795)
- (+)-JQ1 compound inhibits the reaction [[Oxygen deficiency co-treated with the compound] results in increased cell population proliferation], in Lung (PMID 26224795)
- [Oxygen deficiency co-treated with the compound] results in increased cell population proliferation, in Lung (PMID 26224795)
- [the compound co-treated with Oxygen deficiency] results in increased cell population proliferation, in Lung, Arterioles, Endothelial Cells (PMID 16698853)
- [the compound co-treated with Sodium Glutamate] results in decreased cellular metabolic process, in Cerebral Cortex (PMID 36732937)
- [the compound co-treated with Sodium Glutamate] results in decreased cellular metabolic process, in CA1 Region, Hippocampal (PMID 36732937)
- [the compound co-treated with Sodium Glutamate] results in decreased cellular metabolic process, in CA3 Region, Hippocampal (PMID 36732937)
- the compound promotes the reaction [Sodium Glutamate results in decreased cellular metabolic process], in CA1 Region, Hippocampal (PMID 36732937)
- the compound promotes the reaction [Sodium Glutamate results in decreased cellular metabolic process], in CA3 Region, Hippocampal (PMID 36732937)
- [the compound co-treated with Oxygen deficiency] results in increased regulation of blood pressure, in Pulmonary Artery (PMID 16698853)
- Simvastatin inhibits the reaction [[the compound co-treated with Oxygen deficiency] results in increased regulation of blood pressure], in Pulmonary Artery (PMID 16698853)

Compound: Semaxinib (MeSH C116890)
